docosahexaenoate biosynthesis I (lower eukaryotes)

Organisms with evidence: Physcomitrium patens
Source: PlantCyc 17.0

Reactions in order:
1. a [glycerolipid]-(5Z,8Z,11Z,14Z,17Z)-icosapentaenoate + coenzyme A <=> (5Z,8Z,11Z,14Z,17Z)-icosapentaenoyl-CoA + a glycerolipid (EC 2.3.1.23; RXN-17688)
   no enzyme is linked to this step in the database
2. malonyl-CoA + (5Z,8Z,11Z,14Z,17Z)-icosapentaenoyl-CoA + H+ => (5Z,8Z,11Z,14Z,17Z)-3-oxodocosapentaenoyl-CoA + coenzyme A + CO2 (EC 2.3.1; RXN-13442)
   no enzyme is linked to this step in the database
3. (5Z,8Z,11Z,14Z,17Z)-3-oxodocosapentaenoyl-CoA + NAD(P)H + H+ => (3R,5Z,8Z,11Z,14Z,17Z)-3-hydroxydocosapentaenoyl-CoA + NAD(P)+ (EC 1.1.1.330; RXN-13443)
   no enzyme is linked to this step in the database
4. (3R,5Z,8Z,11Z,14Z,17Z)-3-hydroxydocosapentaenoyl-CoA => (2E,7Z,10Z,13Z,16Z,19Z)-docosahexaenoyl-CoA + H2O (EC 4.2.1.134; RXN-13444)
   no enzyme is linked to this step in the database
5. (2E,7Z,10Z,13Z,16Z,19Z)-docosahexaenoyl-CoA + a reduced two electron carrier => (7Z,10Z,13Z,16Z,19Z)-docosapentaenoyl-CoA + an oxidized electron carrier (EC 1.3.1.93; RXN-13445)
   no enzyme is linked to this step in the database
6. (7Z,10Z,13Z,16Z,19Z)-docosapentaenoyl-CoA + a glycerolipid <=> a [glycerolipid](7Z,10Z,13Z,16Z,19Z)-docosapentaenoate + coenzyme A (EC 2.3.1; RXN-16102)
   no enzyme is linked to this step in the database
7. a [glycerolipid](7Z,10Z,13Z,16Z,19Z)-docosapentaenoate + dioxygen + 2 ferrocytochrome b5 + 2 H+ => a [glycerolipid]-(4Z,7Z,10Z,13Z,16Z,19Z)-docosahexaenoate + 2 ferricytochrome b5 + 2 H2O (EC 1.14.19.31; RXN-12797)
   no enzyme is linked to this step in the database

Identifier: PWY-7053
Pathway class: Docosahexaenoate Biosynthesis
Linked pathways: linoleate -> linoleate biosynthesis I (plants); a [glycerolipid]-linoleate -> linoleate biosynthesis I (plants)
References: PMID 16728405, 15292371, 14704315, 12835316, 9744093, 12164806

Summary:
Polyunsaturated long chain fatty acids (PUFAs) have18 or more carbon atoms containing more than one double bond in its backbone. The PUFAs that have 2 or more cis double bonds separated from each other by a single methylene group generally belong to the essential fatty acids which are all either ω3 or ω6 methylene interrupted fatty acids. PUFAs accumulate in many algae, mosses and ferns, where they are found in all major glycerol lipids and represent major constituents of membranes [PMID 16728405]. These compounds are not commonly found in higher plants, which typically produce saturated and mono-unsaturated long chain fatty acids as common constituents of the plant cuticle. Docosahexanoic acid (DHA) is a 22 carbon long chain polyunsaturated fatty acid (LCPUFA) with 6 methylene interrupted cis double bonds [PMID 15292371]. DHA and other LCPUFAs like arachidonate and eicosapentaenoate are precursors of different classes of eicosanoid effectors involved in the regulation of many important mammalian functions [PMID 14704315]. In algae, fungi and lower plants DHA is synthesized from acetate, whereas in mammals the LCPUFA is synthesized from the precursors α linolenic acid and arachidonic acid, as the Δ12 and Δ15 desaturases are not present in mammals [PMID 12835316]. Therefore, both α linoleic acid and arachidonic acid are essential fatty acids in mammals. Another method of DHA synthesis is described in some marine bacteria and primitive eukaryotes utilizing the polyketide syntase systems [PMID 12835316]. About this Pathway The biosynthesis of docosahexaenoate starts with linoleate (18:2Δ9,12) in the moss Physcomitrella patens and involves sequential Δ6 desaturation, Δ6 elongation, and Δ5 desaturation yielding eicosapentaenoate as an intermediate. Acyl-CoA thioesters are required for desaturases and elongases involved in long chain polyunsaturated fatty acids biosynthesis [PMID 12835316]. Fatty acid elongase complexes comprise of the β-keto-acyl-CoA synthase, ketoacyl-CoA reductase, hydroxyacyl-CoA reductase and the enoyl-CoA reductase enzyme activities [PMID 15292371]. A Δ6 acyl-group desaturase was previously identified and cloned in Physcomitrella patens [PMID 9744093], as was a Δ6 elongase [PMID 12164806]. The most recent discovery in the elucidation of the pathway was the identification of the Δ5 desaturase in this organism. The Δ5 and Δ6 desaturases introduce the new double bonds between the first double bond and the carboxyl end of the fatty acid, in a mechanism known as carboxyl-directed desaturation. It differs from methyl-directed desaturation, where the introduction of double bonds is directed by the methyl end of the fatty acid. The steps from eicosapentanoate to DHA synthesis are similar to the docosahexanoate biosynthesis II pathway. See also eicosapentaenoate biosynthesis I (algae).
